Pathway figure: Futile Metabolic Cycle of Fatty Acyl Coenzyme A (Acyl-CoA) Hydrolysis and Resynthesis in Corynebacterium glutamicum and Its Disruption Leading to Fatty Acid Production
Paper: A Futile Metabolic Cycle of Fatty Acyl Coenzyme A (Acyl-CoA) Hydrolysis and Resynthesis in Corynebacterium glutamicum and Its Disruption Leading to Fatty Acid Production. Masato Ikeda, et al. Appl Environ Microbiol. 2021 Feb;87(4):e02469-20. PMC7851686, F7
Text mining of the figure suggests these Homo sapiens genes: MTCO2P12, ACACA, BMS1, ACACB, MCAT, FADD, ELDR, PIKFYVE, HSD17B8, APRT, MFAP1, ATP8A2

Caption: Proposed lipid metabolism in E. coli (A) and C. glutamicum (B). (A) In the case of E. coli, cells grown on carbon sources usually synthesize acyl-acyl carrier proteins (acyl-ACPs) to build membrane lipids, irrespective of the functions of Tes and FadD. After entry into the stationary growth phase, membrane lipids of cells are subject to phospholipase-mediated hydrolysis to release free fatty acids, which are then activated to acyl-CoAs by FadD and subsequently metabolized by the β-oxidation pathway to generate a source of carbon and energy. In the case of fadD mutants of E. coli, the fatty acids cannot be activated to acyl-CoAs and are thus destined to be excreted extracellularly. (B) In contrast, C. glutamicum needs to hydrolyze some portion of acyl-CoAs by TesA to supply free fatty acids for the synthesis of the outer layer of mycolic acids. In this context, a surplus of the TesA-generated free fatty acids is recycled to acyl-CoAs by the two FadDs (FadD5/15) for phospholipid synthesis. Therefore, interception of the cyclic metabolic route at the FadD step results in fatty acid overproduction. Although concomitant activities of acyl-CoA hydrolysis and resynthesis create a futile cycle, this has significance as the recycling system of excess fatty acids, especially in an organism that cannot use free fatty acids as a source of carbon and energy. IM, inner membrane; OM, outer membrane; CM, cytoplasmic membrane; OL, outer layer.
